Automatic matches of the figure's words to Homo sapiens gene names (unchecked): CRP, PIGS, AMPH, TNFSF14, ARID4B

Caption: The level of muscle ATP, a downstream indicator of glucose provision, was greater in non-survivors. The level of formate, a 1-carbon unit involved in anabolic biosynthesis, was also higher in animals that died. Higher levels of branched-chain (BCAA) and other amino acids (AA) in the muscle and serum of non-survivors support the hypothesis of an elevated degree of proteolysis in animals that died. In the anabolic environment created by glucose provision, these amino acids can be used as building blocks for other amino acids. The level of glucose was differentiating and lower in the liver of non-survivors and is reflected in a lower level of ATP level in pigs that died. In contrast to the muscle, the liver metabolite profile suggests that animals that died exhibited a lower degree of biosynthetic activity compared to animals that lived. This is evidenced by the lower levels of liver GSH, hypoxanthine (HX), AMP, NAD+ and NADP+ in non-survivors. All these metabolites arise from activity of the pentose phosphate pathway (PPP), the pathway involved in anabolic biosynthesis. The lower level of glycerol, our marker of lipid breakdown, in non-survivors suggests that the degree of lipolysis was lower in non-survivors at baseline. Various metabolites that reflect tissue patterns were observed in the serum and urine. OXPHOS, oxidative phosphorylation; TMA, trimethylamine.+ = level of this metabolite was higher in non-survivors compared to survivors− = level of this metabolite was lower in non-survivors compared to survivors(+) = level of this metabolite was in higher in non-survivors compared to survivors with p= 0.09
Paper: Metabolomic Analysis of Survival in Carbohydrate Pre-fed Pigs Subjected to Shock and Polytrauma. Nancy E Witowski, et al. Mol Biosyst. ;12(5):1638-1652. PMC5577932, Figure 5
Pathway figure: Metabolomic Analysis of Survival in Carbohydrate Pre-fed Pigs Subjected to Shock and Polytrauma
